GFOD1: innate immunity interactions
Curated in InnateDB. Organism: Homo sapiens.

GFOD1 interacts with ELAVL1 (physical association; GFOD1 rna). anti bait coimmunoprecipitation, epithelial cell, cervical cancer cell line, PMID 19322201